Caption: Proposed model showing how CD11b mediates P + M-induced LC/NE neurodegeneration. P + M exposure in mice elevates CD11b expression in the LC. Genetic deletion of CD11b attenuates P + M-induced LC/NE neurodegeneration, indicating a CD11b-dependent pathway. Our results show that CD11b mediates NLRP3 inflammasome activation in P + M-treated mice. Inhibition of NLRP3 inflammasome by glybenclamide suppresses P + M-induced microglial proinflammatory activation and NADPH oxidase activation as well as ROS production, which are associated with LC/NE neuroprotection
Paper: Integrin CD11b mediates locus coeruleus noradrenergic neurodegeneration in a mouse Parkinson’s disease model. Liyan Hou, et al. J Neuroinflammation. 2020;17:148. PMC7201626, F9
Pathway figure: Proposed model showing how CD11b mediates P + M-induced LC/NE neurodegeneration
